Target: GLB1L2
Organism: Homo sapiens
Identifier: Q8IW92
Protein name: Beta-galactosidase-1-like protein 2

Regulation collected from pathway and interaction resources:
AR (Androgen receptor) regulates transcription of GLB1L2 [HTRIdb; PMID 20610535]

Intercellular roles and location: ecm, intracellular, secreted